Organism: Homo sapiens
Source: PhosphoSitePlus regulatory sites

Modified sites with a known effect (2):
- S1359 phosphorylation: ENVGKVGsPLDYSLV | process: cell cycle regulation | note: plays a role in PLK1 recruitment and deposition on mitotic kinetochores | PMID 26259146
- S1375 phosphorylation: LPSTNGQsPGKAIEN | function: phosphorylation | process: cell cycle regulation | note: phosphorylation of this site facilitates the subsequent phosphorylation by Plk1 at S1359; plays a role in PLK1 recruitment and deposition on mitotic kinetochores | PMID 26259146

Protein: RSF1 (remodeling and spacing factor 1)
Protein type: Transcription, coactivator/corepressor
UniProt: Q96T23
